Curated chemical-gene interactions, Comparative Toxicogenomics Database
Organism: organism not stated

Effects on cell and tissue processes:
- the compound affects leukocyte chemotaxis, in Neutrophils (PMID 1188319, 6344196)

Compound: Griseofulvin (MeSH D006118)
